L-homocysteine biosynthesis in Burkholderia mallei (strain NCTC 10229)

Class: Amino-acid biosynthesis

Sub-pathway: L-homocysteine from S-adenosyl-L-homocysteine
Step 1 of 1: Adenosylhomocysteinase, gene ahcY (BMA10229_A1701), UniProt A2S6W2, EC 3.13.2.1
  S-adenosyl-L-homocysteine + H2O = L-homocysteine + adenosine [RHEA:21708]
  Cofactors: NAD(+)
  Location: Cytoplasm
  Function: May play a key role in the regulation of the intracellular concentration of adenosylhomocysteine.
  Evidence for the pathway: by sequence model
